EC 2.7.11.21: polo kinase (BRENDA) (part 2 of 15)

Protein (continued):
- PLK3 (Q9H4B4) (PLK3 (Q9H4B4): Plk3); Homo sapiens [Hanan 2008]
- PLK4 (O00444); Homo sapiens [Holland 2012]
- PLK4 (O00444), PLK1 (P53350), PLK3 (Q9H4B4), PLK2 (Q9NYY3); Homo sapiens [Johnson 2007]
- Plk4 (Q64702); Mus musculus [Fode 1994, Holland 2010, Holland 2012]
- Plk5 (Q4FZD7); Mus musculus [Andrysik 2010]
- plo1 (P50528); Schizosaccharomyces pombe [Wood 2002, Ohkura 1995]
- polo (P52304); Drosophila melanogaster [Adams 2000, Llamazares 1991, Xiang 2007, Carmena 2014]
- Q5UES2; Schistosoma mansoni [Long 2010, Long 2016]
- SAK (O97143); Drosophila melanogaster [Klebba 2015, Boese 2018]

Reaction and mechanism:
- ATP + a [protein]-(L-serine/L-threonine) = ADP + a [protein]-(L-serine/L-threonine) phosphate (consensus sequence of Plk1 is D/E-X-S/T-hydrophobic amino acid-X-D/E, X can be any amino acid, with neighbouring phosphorylation sequence L-Q-S-V-L-E being phosphorylated at the serine residue); Homo sapiens [Ahonen 2005, Xie 2005]
- ATP + a [protein]-(L-serine/L-threonine) = ADP + a [protein]-(L-serine/L-threonine) phosphate (the Plk consensus sequence is D/E-X-S/T-hydrophobic amino acid-X-D/E with X being any amino acid); Homo sapiens [Nakajima 2003]

Natural substrates and products:
- Cdc5 plays a role in chromosomes segregation during meiosis I, it is required for phosphorylation and removal of cohesin from chromosomes, it is required for sister-kinetochore orientation with associated Mam1 protein, mechanism, overview; Saccharomyces cerevisiae [Lee 2003]
- Chk2 phosphorylation at Thr68 is enhanced by overexpression of Plk1 in vivo; Homo sapiens [Tsvetkov 2003]
- Plk1 can interact with hTERT independently of its kinase activity; Homo sapiens [Huang 2015]
- Plk1 depletion induces apoptosis in cancer cells and stabilizes p53 tumor-suppressor protein; Homo sapiens [Liu 2003]
- Plk1 inhibits Wee1 inactivation resulting in a delay in Cdc2 activation, the enzyme is pivotal in cell division as a regulator of cell cycle checkpoints in mitotic progression, modeling of major Plk metabolism pathways, spindle checkpoint machinery, overview; Homo sapiens [Xie 2005]
- Plk1 is important in activation and regulation of spindle assembly during mitosis; Saccharomyces cerevisiae [Rancati 2005]
- Plk1 is involved in regulating centrosome maturation, mitotic entry, sister chromatid cohesion, the anaphase-promoting complex/cyclosome, and cytokinesis, as well as in chromosome orientation, detailed overview of physiological functions of the enzyme; Homo sapiens [Sumara 2004]
- Plk1 is involved in the regulation of M-phase of the cell cycle and might also be involved in tumorigenesis; Homo sapiens [Ando 2004]
- Plk1 is likely to function in cell cycle progression; Homo sapiens [Golsteyn 1994]
- Plk3 is involved in regulating Golgi fragmentation during the cell cycle; Homo sapiens [Ruan 2004]
- cell cycle- and terminal differentiation-associated regulation; Mus musculus [Lake 1993]
- cytokinetic actomyosin ring formation and septation in fission yeast are dependent on the full recruitment of the polo-like kinase PLO1 to the spindle pole body, regulated by Mad2, and a functional spindle assembly checkpoint which requires an intact microtubule cytoskeleton, overview; Schizosaccharomyces pombe [Mulvihill 2002]
- enzyme is involved in cell proliferation, expression is associated with mitotic and meiotic cell division; Mus musculus [Fode 1994]
- expression appears to be down-regulated in lung carcinomas; Homo sapiens [Li 1996]
- expression of PLK mRNA appeared to be strongly correlated with the mitotic activity of cells; Homo sapiens [Holtrich 1994]
- has two functions, one during the entry of cells into the cell cycle and a second during mitosis of cycling cells; Mus musculus [Chase 1998]
- mutation in polo leads to a variety of abnormal mitoses in Drosophila larval neuroblasts. These include otherwise normal looking mitotic spindles upon which chromosomes appear overcondensed; Drosophila melanogaster [Llamazares 1991]
- normal bipolar spindles with polyploid complements of chromosomes, bipolar spindles in which one pole can be unusually broad, and monopolar spindles; Drosophila melanogaster [Llamazares 1991]
- physical and functional interactions between polo kinase and the spindle pole component Cut12 regulate mitotic commitment by feedback control of the MPF complex, overview; Schizosaccharomyces pombe [MacIver 2003]
- playing an important role in regulating the onset and/or progression of mitosis in mammalian cells; Homo sapiens [Ouyang 1997]
- polo kinase Cdc5 is involved as part of the FEAR network, i.e. fourteen early anaphase release network, and of MEN network, i.e. mitotic exit network, in controlling protein phosphatase Cdc14 localization and activity, the enzyme induces phosphorylation of Cdc14 and Cfi1/Net1 by activating the networks, overview; Saccharomyces cerevisiae [Visintin 2003]
- polo-like kinase 1 creates the tension-sensing 3F3/2 phosphoepitope and modulates the association of spindle-checkpoint proteins at kinetochores; Xenopus laevis [Ahonen 2005]
- polo-like kinase 1 creates the tension-sensing 3F3/2 phosphoepitope and modulates the association of spindle-checkpoint proteins at kinetochores, the enzym is required for association of Cdc20 to kinetochores; Homo sapiens [Ahonen 2005]
- required for nuclear envelope breakdown and the completion of meiosis; Caenorhabditis elegans [Chase 2000a]
- required for the initiation of chromosomal DNA replication in Saccharomyces cerevisiae and interaction with the CDC7 protein kinase; Saccharomyces cerevisiae [Kitada 1993]
- selective association between PLK1 and Fbw7 proteins. The WD40 domain of Fbw7 interacts with PLK1 as strongly as the full-length protein, the WD40 domain is responsible for Fbw7 association with PLK1, and the C-terminal Polobox domain (PBD), but not the N-terminal kinase domain (KD), within PLK1 selectively interacts with Fbw7 WD40 domain; Homo sapiens [Xiao 2016]
- the enzyme is a mitotic kinase and is required for centrosome maturation at mitotic M-phase entry in order to recruit the gamma-tubulin ring complex and activate abnormal spindle pole protein, Asp, the enzyme is involved in mitotic networks and cytokinesis, e.g. in spermatogenesis, overview, functional modeling of polo kinase in mitotic phases; Drosophila melanogaster [Glover 2005]
- the enzyme is essential for Ca2+-induced meiotic exit of fertilized eggs after arrest in metaphase II before fertilization; Xenopus laevis [Hansen 2006]
- the enzyme is involved in regulating M phase functions during the cell cycle. Prk's role in mitosis is at least partly mediated through direct regulation of Cdc25C; Homo sapiens [Ouyang 1999a]
- the enzyme is involved in regulation of Nek2-induced centrosome separation after DNA damage; Homo sapiens [Zhang 2005]
- the enzyme is involved in regulation of centriole duplication cycle by protein phosphorylation; Homo sapiens [Warnke 2004]
- the enzyme is involved in regulation of cytokinesis and microtubule polymerization modulation during oocyte meiotic maturation, fertilization and early embryonic mitosis; Sus scrofa, Rattus norvegicus [Yao 2003, Fan 2003]
- the enzyme is involved in spindle formation and septation playing an important role in cell cycle regulation; Schizosaccharomyces pombe [Reynolds 2003]
- the enzyme is pivotal in cell division as a regulator of cell cycle checkpoints in mitotic progression, Cdc5 is part of mitotic networks, e.g. the fourteen early anaphase release network FEAR for Cdc14 release, overview; Saccharomyces cerevisiae [Xie 2005]
- the enzyme is pivotal in cell division as a regulator of cell cycle checkpoints in mitotic progression, Plo1 is involved in cytokinesis; Schizosaccharomyces pombe [Xie 2005]
- the enzyme is pivotal in cell division as a regulator of cell cycle checkpoints in mitotic progression, mechanism; Xenopus laevis [Xie 2005]
- the enzyme is pivotal in cell division as a regulator of cell cycle checkpoints in mitotic progression, regulation of cytokinesis, overview; Drosophila melanogaster [Xie 2005]
- the enzyme is regulated dynamically with synaptic plasticity; Rattus norvegicus [Kauselmann 1999]
- the enzyme may be involved in the early signaling events required for growth factor-stimulated cell cycle progression; Mus musculus [Donohue 1995]
- the enzyme plays an essential role in promoting mitosis and cytokinesis, the kinase activity is regulated by the conserved C-terminal polo box domain which acts as both an autoinhibitory domain and a subcellular localization domain, structure analysis; Homo sapiens [Cheng 2003]
- the enzyme recruitment to the spindle pole body influences the balance between Cdc25 and Wee1 activities on mitosis-promoting factor, MPF; Schizosaccharomyces pombe [Petersen 2005]
- the polo-loke kinase activates cyclase-dependent hyphal-like growth acting like a switch between yeast and hyphal growth forms, mechanism, overview; Candida albicans [Bachewich 2003]
- additional information; comment, then products: the enzyme is required to form a bipolar spindle, the actin ring, and septum, can drive septum formation in G1 and G2 cells (not stated); Schizosaccharomyces pombe [Ohkura 1995]
- ATP + 20S proteasome -> ADP + phosphorylated S20 proteasome (phosphorylation by Plk1 enhances the proteolytic activity); Homo sapiens [Xie 2005]
- ATP + 3F3/2 kinase -> ADP + phosphorylated 3F3/2 kinase (the enzyme creates the 3F3/2 kinase phosphoepitope on mitotic kinetichores, depletion of enzyme in M phase cell extract leads to loss of 3F3/2 kinase activity); Homo sapiens, Xenopus laevis [Ahonen 2005]
- ATP + 53BP1 -> ADP + phosphorylated 53BP1 (53BP1 is phosphorylated by Plk1 in mitosis); Homo sapiens [Benada 2015]
- ATP + 85kDa microtubule-associated protein -> ADP + phosphorylated 85kDa microtubule-associated protein (protein is released from microtubules after phosphorylation); Drosophila melanogaster [Glover 2005]
- ATP + a protein -> ADP + a phosphoprotein; Homo sapiens, Mammalia, Trypanosoma brucei, Schistosoma mansoni, Mus musculus, Saccharomyces cerevisiae, Drosophila melanogaster, Xenopus laevis, Saccharomyces pombe [Emmitte 2009, Sato 2009, Uckun 2010, Duan 2010, Nappi 2009, Gilmartin 2009, Gleixner 2010, Chun 2010, Schmit 2009, Keppner 2010, Degenhardt 2010, Li 2010, Chopra 2010, Shi 2010, Long 2010, Vitour 2009, Draghetti 2009, Beria 2010, Wang 2009, Liang 2009, Sillibourne 2010, Kishi 2009, Archambault 2009, Andrysik 2010, Schmit 2010]
- ATP + a protein -> ADP + a phosphoprotein; further papers [Vidanes 2010, Sun 2009, Park 2009, Chen 2015, O'Connor 2015, Liu 2015]
- ATP + abnormal spindle pole protein -> ADP + phosphorylated abnormal spindle pole protein (i.e. abnormal spindle pole protein, activation of abnormal spindle pole protein by phosphorylation); Drosophila melanogaster [Glover 2005]
- ATP + BubR1 -> ADP + phosphorylated BubR1; Homo sapiens [Lera 2016]
- ATP + BubR1 -> ADP + phosphorylated BubR1 (S676 is an in vivo Plk1 phosphorylation site in BubR1); Homo sapiens [Elowe 2007]
- ATP + casein -> ADP + phosphorylated casein (kinase assay); Homo sapiens [Keppner 2009]
- ATP + Cdc25C -> ADP + phosphorylated Cdc25C (phosphorylation by Plk1 on Ser198 in a nuclear export signal sequence promoting its nuclear translocation, inhibition of Cdc25 activation resulting in a delay in Cdc2 activation); Homo sapiens [Xie 2005]
- ATP + Cdc25C -> ADP + phosphorylated Cdc25C (the protein phosphatase is directly phosphorylated by Plk1); Homo sapiens [Berg 2016]
- ATP + CENP-Q -> ADP + phosphorylated CENP-Q; Homo sapiens [Park 2015, Lera 2016]
- ATP + Chk2 -> ADP + phosphorylated Chk2; Homo sapiens [Tsvetkov 2003]
- ATP + Chk2 -> ADP + phosphorylated Chk2 (phosphorylation at Thr68); Homo sapiens [Xie 2005]
- ATP + CLASP -> ADP + phosphorylated CLASP; Homo sapiens [Lera 2016]
- ATP + claspin -> ADP + phosphorylated claspin (Plx1 is involved in alleviating DNA replication checkpoint response by inactivation of claspin through phosphorylation); Xenopus laevis [Xie 2005]
- ATP + cohesin -> ADP + phosphorylated cohesin (phosphorylation by Cdc5 required for removal of cohesin from chromosomes); Saccharomyces cerevisiae [Xie 2005]
- ATP + cyclin B -> ADP + phosphorylated cyclin B (phosphorylation at S126, S128, S133, and S147 for nuclear translocation of cyclin B); Homo sapiens [Xie 2005]
- ATP + cyclin B1 -> ADP + phosphorylated cyclin B (phosphorylation at S101, not at S113 in the cytoplasmic retention sequence); Xenopus laevis [Xie 2005]
- ATP + dephospho-beta-tubulin -> ADP + phosphorylated beta-tubulin (the enzyme is required for beta-tubulin recruitment to the centrosome); Drosophila melanogaster [Glover 2005]
- ATP + Emi2 -> ADP + phosphorylated Emi2; Xenopus laevis [Hansen 2006]
- ATP + Emi2 -> ADP + phosphorylated Emi2 (CaMKII and polo-like kinase 1 sequentially phosphorylate the cytostatic factor Emi2/XErp1 to trigger its destruction and meiotic exit, in response to increased free Ca2+ levels CaMKII acts as a priming kinase mediating the interaction between Emi2 and Plx1 polo box domain via phosphorylation at a specific motif); Xenopus laevis [Hansen 2006]
- ATP + giantin -> ADP + phosphorylated giantin; Homo sapiens [Ruan 2004]
- ATP + Hice1 subunit of Augmin complex -> ADP + phosphorylated Hice1 subunit of Augmin complex (via the formation of the Nedd1-Plk1 complex and subsequent Augmin phosphorylation, Plk1 regulates spindle microtubule-based microtubule nucleation to accomplish normal bipolar spindle formation and mitotic progression); Homo sapiens [Johmura 2011]
- ATP + kinesin-like protein 2 -> ADP + phosphorylated kinesin-like protein 2 (Plk1, essential for cytokinesis); Homo sapiens [Xie 2005]
- ATP + Mad3 -> ADP + phosphorylated Mad3 (phosphorylation of Mad3 isozymes at 5 serine residues, S222, S380, S466, S504, and especially at S268, during spindle checkpoint activation, Mad3 is an inhibitor of Cdc20/APC ubiquitin ligase, overview); Saccharomyces cerevisiae [Rancati 2005]
- ATP + MEI-S332 protein -> ADP + phosphorylated MEI-S332 protein (phosphorylation/polo box binding is required for chromosomal dissociation of MEI-S332); Xenopus laevis [Clarke 2005]
- ATP + MEI-S332 protein -> ADP + phosphorylated MEI-S332 protein (substrate is a protein essential in meiosis for maintaining cohesion at centromers until sister chromatids separate at the metaphase II/anaphase II transition, phosphorylation by polo kinase removes the protein from centromeres and antagonizes the MEI-S332 function, MEI-S332 phosphorylation by polo kinase is essential for viability of the cells); Drosophila melanogaster [Clarke 2005]
- ATP + Mid1p -> ADP + phosphorylated Mid1p (required for positioning of division sites in cytokinesis); Schizosaccharomyces pombe [Xie 2005]
- ATP + mitotic centromere-associated kinesin -> ADP + phosphorylated mitotic centromere-associated kinesin (i.e. MCAK, residue S621 in MCAK is the major phosphorylation site of Plk1, residues S632/S633 are also phoshorylated by Plk1. S632/S633 phosphorylation significantly enhances the microtubule depolymerizing activity of MCAK in vivo and in vitro); Homo sapiens [Ritter 2016]
- ATP + Mus81-Mms4 resolvase -> ADP + phosphorylated Mus81-Mms4 resolvase; Saccharomyces cerevisiae [Rawal 2016]
- ATP + Myt1 -> ADP + phosphorylated Myt1 (phosphorylation of Myt1 during M phase); Homo sapiens [Nakajima 2003]
- ATP + NudC -> ADP + phosphorylated kinesin-like protein 2 (i.e. nuclear distribution protein C, Plk1 phosphorylates Ser274 and Ser326); Homo sapiens [Xie 2005]
- ATP + p125 -> ADP + phosphorylated p125 (peptide fragment of DNA polymerase delta, phosphorylation at Ser60 by Plk3); Homo sapiens [Xie 2005]
- ATP + p53 -> ADP + phosphorylated p53 (Plk1 binds tumor suppressor p53, dependent on DNA-binding to the specific DNA binding domain within residues 102-292 of p53, and inhibits its transactivation activity); Homo sapiens [Ando 2004]
- ATP + p53 -> ADP + phosphorylated p53 (product: Plk3, Plk1 inhibits tumor suppressor p53 transactivating activity in lung carcinoma cells); Homo sapiens [Xie 2005]

References:
[Adams 2000] Adams, M.D.; Celniker, S.E.; Holt, R.A.; Evans, C.A.; Gocayne, J.D.; et al. The genome sequence of Drosophila melanogaster (2000), Science, 287, 2185-2195.
[Wood 2002] Wood, V.; Gwilliam, R.; Rajandream, M.A.; Lyne, M.; Lyne, R.; et al. The genome sequence of Schizosaccharomyces pombe (2002), Nature, 415, 871-880.
[Chase 1998] Chase, D.; Feng, Y.; Hanshew, B.; Winkles, J.A.; Longo, D.L.; Ferris, D.K. Expression and phosphorylation of fibroblast-growth-factor-inducible kinase (Fnk) during cell-cycle progression (1998), Biochem. J., 333, 655-660.
[Donohue 1995] Donohue, P.J.; Alberts, G.F.; Guo, Y.; Winkles, J.A. Identification by targeted differential display of an immediate early gene encoding a putative serine/threonine kinase (1995), J. Biol. Chem., 270, 10351-10357.
[Li 1996] Li, B.; Ouyang, B.; Pan, H.; Reissmann, P.T.; Slamon, D.J.; Arceci, R.; Lu, L.; Dai, W. Prk, a cytokine-inducible human protein serine/threonine kinase whose expression appears to be down-regulated in lung carcinomas (1996), J. Biol. Chem., 271, 19402-19408.
[Ouyang 1999a] Ouyang, B.; Li, W.; Pan, H.; Meadows, J.; Hoffmann, I.; Dai, W. The physical association and phosphorylation of Cdc25C protein phosphatase by Prk (1999), Oncogene, 18, 6029-6036.
[Ouyang 1997] Ouyang, B.; Pan, H.; Lu, L.; Li, J.; Stambrook, P.; Li, B.; Dai, W. Human Prk is a conserved protein serine/threonine kinase involved in regulating M phase functions (1997), J. Biol. Chem., 272, 28646-28651.
[Kitada 1993] Kitada, K.; Johnson, A.L.; Johnston, L.H.; Sugino, A. A multicopy suppressor gene of the Saccharomyces cerevisiae G1 cell cycle mutant gene dbf4 encodes a protein kinase and is identified as CDC5 (1993), Mol. Cell. Biol., 13, 4445-4457.
[Chase 2000a] Chase, D.; Serafinas, C.; Ashcroft, N.; Kosinski, M.; Longo, D.; Ferris, D.K.; Golden, A. The polo-like kinase PLK-1 is required for nuclear envelope breakdown and the completion of meiosis in Caenorhabditis elegans (2000), Genesis, 26, 26-41.
[Ohkura 1995] Ohkura, H.; Hagan, I.M.; Glover, D.M. The conserved Schizosaccharomyces pombe kinase plo1, required to form a bipolar spindle, the actin ring, and septum, can drive septum formation in G1 and G2 cells (1995), Genes Dev., 9, 1059-1073.
[Llamazares 1991] Llamazares, S.; Moreira, A.; Tavares, A.; et al. Polo encodes a protein kinase homolog required for mitosis in Drosophila (1991), Genes Dev., 5, 2153-2165.
[Holtrich 1994] Holtrich, U.; Wolf, G.; Brauninger, A.; Karn, T.; Bohme, B.; Rubsamen-Waigmann, H.; Strebhardt, K. Induction and down-regulation of PLK, a human serine/threonine kinase expressed in proliferating cells and tumors (1994), Proc. Natl. Acad. Sci. USA, 91, 1736-1740.
[Golsteyn 1994] Golsteyn, R.M.; Schultz, S.J.; Bartek, J.; Ziemiecki, A.; Ried, T.; Nigg, E.A. Cell cycle analysis and chromosomal localization of human Plk1, a putative homologue of the mitotic kinases Drosophila polo and Saccharomyces cerevisiae Cdc5 (1994), J. Cell Sci., 107, 1509-1517.
[Lake 1993] Lake, R.J.; Jelinek, W.R. Cell cycle- and terminal differentiation-associated regulation of the mouse mRNA encoding a conserved mitotic protein kinase (1993), Mol. Cell. Biol., 13, 7793-7801.
[Fode 1994] Fode, C.; Motro, B.; Yousefi, S.; Heffernan, M.; Dennis, J.W. Sak, a murine protein-serine/threonine kinase that is related to the Drosophila polo kinase and involved in cell proliferation (1994), Proc. Natl. Acad. Sci. USA, 91, 6388-6392.
[Kauselmann 1999] Kauselmann, G.; Weiler, M.; Wulff, P.; Jessberger, S.; Konietzko, U.; Scafidi, J.; Staubli, U.; Bereiter-Hahn, J.; Strebhardt, K.; Kuhl, D. The polo-like protein kinases Fnk and Snk associate with a Ca2+- and integrin-binding protein and are regulated dynamically with synaptic plasticity (1999), EMBO J., 18, 5528-5539.
[Rancati 2005] Rancati, G.; Crispo, V.; Lucchini, G.; Piatti, S. Mad3/BubR1 phosphorylation during spindle checkpoint activation depends on both Polo and Aurora kinases in budding yeast (2005), Cell Cycle, 4, 972-980.
[Yao 2003] Yao, L.J.; Fan, H.Y.; Tong, C.; Chen, D.Y.; Schatten, H.; Sun, Q.Y. Polo-like kinase-1 in porcine oocyte meiotic maturation, fertilization and early embryonic mitosis (2003), Cell. Mol. Biol., 49, 399-405.
[Warnke 2004] Warnke, S.; Kemmler, S.; Hames, R.S.; Tsai, H.L.; Hoffmann-Rohrer, U.; Fry, A.M.; Hoffmann, I. Polo-like kinase-2 is required for centriole duplication in mammalian cells (2004), Curr. Biol., 14, 1200-1207.
[Sumara 2004] Sumara, I.; Gimenez-Abian, J.F.; Gerlich, D.; Hirota, T.; Kraft, C.; de la Torre, C.; Ellenberg, J.; Peters, J.M. Roles of polo-like kinase 1 in the assembly of functional mitotic spindles (2004), Curr. Biol., 14, 1712-1722.
[Ahonen 2005] Ahonen, L.J.; Kallio, M.J.; Daum, J.R.; Bolton, M.; Manke, I.A.; Yaffe, M.B.; Stukenberg, P.T.; Gorbsky, G.J. Polo-like kinase 1 creates the tension-sensing 3F3/2 phosphoepitope and modulates the association of spindle-checkpoint proteins at kinetochores (2005), Curr. Biol., 15, 1078-1089.
[Clarke 2005] Clarke, A.S.; Tang, T.T.; Ooi, D.L.; Orr-Weaver, T.L. POLO kinase regulates the Drosophila centromere cohesion protein MEI-S332 (2005), Dev. Cell, 8, 53-64.
[Cheng 2003] Cheng, K.Y.; Lowe, E.D.; Sinclair, J.; Nigg, E.A.; Johnson, L.N. The crystal structure of the human polo-like kinase-1 polo box domain and its phospho-peptide complex (2003), EMBO J., 22, 5757-5768.
[Ruan 2004] Ruan, Q.; Wang, Q.; Xie, S.; Fang, Y.; Darzynkiewicz, Z.; Guan, K.; Jhanwar-Uniyal, M.; Dai, W. Polo-like kinase 3 is Golgi localized and involved in regulating Golgi fragmentation during the cell cycle (2004), Exp. Cell Res., 294, 51-59.
[MacIver 2003] MacIver, F.H.; Tanaka, K.; Robertson, A.M.; Hagan, I.M. Physical and functional interactions between polo kinase and the spindle pole component Cut12 regulate mitotic commitment in S. pombe (2003), Genes Dev., 17, 1507-1523.
[Nakajima 2003] Nakajima, H.; Toyoshima-Morimoto, F.; Taniguchi, E.; Nishida, E. Identification of a consensus motif for Plk (Polo-like kinase) phosphorylation reveals Myt1 as a Plk1 substrate (2003), J. Biol. Chem., 278, 25277-25280.
[Tsvetkov 2003] Tsvetkov, L.; Xu, X.; Li, J.; Stern, D.F. Polo-like kinase 1 and Chk2 interact and co-localize to centrosomes and the midbody (2003), J. Biol. Chem., 278, 8468-8475.
[Ando 2004] Ando, K.; Ozaki, T.; Yamamoto, H.; Furuya, K.; Hosoda, M.; Hayashi, S.; Fukuzawa, M.; Nakagawara, A. Polo-like kinase 1 (Plk1) inhibits p53 function by physical interaction and phosphorylation (2004), J. Biol. Chem., 279, 25549-25561.
[Zhang 2005] Zhang, W.; Fletcher, L.; Muschel, R.J. The role of polo-like kinase 1 in the inhibition of centrosome separation after ionizing radiation (2005), J. Biol. Chem., 280, 42994-42999.
[Mulvihill 2002] Mulvihill, D.P.; Hyams, J.S. Cytokinetic actomyosin ring formation and septation in fission yeast are dependent on the full recruitment of the polo-like kinase PLO1 to the spindle pole body and a functional spindle assembly checkpoint (2002), J. Cell Sci., 115, 3575-3586.
[Reynolds 2003] Reynolds, N.; Ohkura, H. Polo boxes form a single functional domain that mediates interactions with multiple proteins in fission yeast polo kinase (2003), J. Cell Sci., 116, 1377-1387.
[Bachewich 2003] Bachewich, C.; Thomas, D.Y.; Whiteway, M. Depletion of a polo-like kinase in Candida albicans activates cyclase-dependent hyphal-like growth (2003), Mol. Biol. Cell, 14, 2163-2180.
[Visintin 2003] Visintin, R.; Stegmeier, F.; Amon, A. The role of the polo kinase Cdc5 in controlling Cdc14 localization (2003), Mol. Biol. Cell, 14, 4486-4498.
[Fan 2003] Fan, H.Y.; Tong, C.; Teng, C.B.; Lian, L.; Li, S.W.; Yang, Z.M.; Chen, D.Y.; Schatten, H.; Sun, Q.Y. Characterization of polo-like kinase-1 in rat oocytes and early embryos implies its functional roles in the regulation of meiotic maturation, fertilization, and cleavage (2003), Mol. Reprod. Dev., 65, 318-329.
[Petersen 2005] Petersen, J.; Hagan, I.M. Polo kinase links the stress pathway to cell cycle control and tip growth in fission yeast (2005), Nature, 435, 507-512.
[Glover 2005] Glover, D.M. Polo kinase and progression through M phase in Drosophila: a perspective from the spindle poles (2005), Oncogene, 24, 230-237.
[Xie 2005] Xie, S.; Xie, B.; Lee, M.Y.; Dai, W. Regulation of cell cycle checkpoints by polo-like kinases (2005), Oncogene, 24, 277-286.
[Liu 2003] Liu, X.; Erikson, R.L. Polo-like kinase (Plk)1 depletion induces apoptosis in cancer cells (2003), Proc. Natl. Acad. Sci. USA, 100, 5789-5794.
[Hansen 2006] Hansen, D.V.; Tung, J.J.; Jackson, P.K. CaMKII and Polo-like kinase 1 sequentially phosphorylate the cytostatic factor Emi2/XErp1 to trigger its destruction and meiotic exit (2006), Proc. Natl. Acad. Sci. USA, 103, 608-613.
[Lee 2003] Lee, B.H.; Amon, A. Role of polo-like kinase CDC5 in programming meiosis I chromosome segregation (2003), Science, 300, 482-486.
[Johnson 2007] Johnson, E.F.; Stewart, K.D.; Woods, K.W.; Giranda, V.L.; Luo, Y. Pharmacological and functional comparison of the polo-like kinase family: insight into inhibitor and substrate specificity (2007), Biochemistry, 46, 9551-9563.
[Elowe 2007] Elowe, S.; Huemmer, S.; Uldschmid, A.; Li, X.; Nigg, E.A. Tension-sensitive Plk1 phosphorylation on BubR1 regulates the stability of kinetochore microtubule interactions (2007), Genes Dev., 21, 2205-2219.
[Hanan 2008] Hanan, E.J.; Fucini, R.V.; Romanowski, M.J.; Elling, R.A.; Lew, W.; Purkey, H.E.; VanderPorten, E.C.; Yang, W. Design and synthesis of 2-amino-isoxazolopyridines as Polo-like kinase inhibitors (2008), Bioorg. Med. Chem. Lett., 18, 5186-5189.
[Xiang 2007] Xiang, Y.; Takeo, S.; Florens, L.; Hughes, S.E.; Huo, L.J.; Gilliland, W.D.; Swanson, S.K.; Teeter, K.; Schwartz, J.W.; Washburn, M.P.; Jaspersen, S.L.; Hawley, R.S. The inhibition of polo kinase by matrimony maintains G2 arrest in the meiotic cell cycle (2007), PLoS Biol., 5, e323.
[Emmitte 2009] Emmitte, K.A.; Adjabeng, G.M.; Adjebang, G.M.; Andrews, C.W.; Alberti, J.G.; Bambal, R.; Chamberlain, S.D.; Davis-Ward, R.G.; Dickson, H.D.; Hassler, D.F.; Hornberger, K.R.; Jackson, J.R.; Kuntz, K.W.; Lansing, T.J.; Mook, R.A.; Nailor, K.E.; Pobanz, M.A.; Smith, S.C.; Sung, C.M.; Cheung, M. Design of potent thiophene inhibitors of polo-like kinase 1 with improved solubility and reduced protein binding (2009), Bioorg. Med. Chem. Lett., 19, 1694-1697.
[Sato 2009] Sato, Y.; Onozaki, Y.; Sugimoto, T.; Kurihara, H.; Kamijo, K.; Kadowaki, C.; Tsujino, T.; Watanabe, A.; Otsuki, S.; Mitsuya, M.; Iida, M.; Haze, K.; Machida, T.; Nakatsuru, Y.; Komatani, H.; Kotani, H.; Iwasawa, Y. Imidazopyridine derivatives as potent and selective polo-like kinase (PLK) inhibitors (2009), Bioorg. Med. Chem. Lett., 19, 4673-4678.
[Uckun 2010] Uckun, F.M.; Ozer, Z.; Qazi, S.; Tuel-Ahlgren, L.; Mao, C. Polo-like-kinase 1 (PLK1) as a molecular target to overcome SYK-mediated resistance of B-lineage acute lymphoblastic leukaemia cells to oxidative stress (2010), Br. J. Haematol., 148, 714-725.
[Duan 2010] Duan, Z.; Ji, D.; Weinstein, E.J.; Liu, X.; Susa, M.; Choy, E.; Yang, C.; Mankin, H.; Hornicek, F.J. Lentiviral shRNA screen of human kinases identifies PLK1 as a potential therapeutic target for osteosarcoma (2010), Cancer Lett., 293, 220-229.
[Nappi 2009] Nappi, T.C.; Salerno, P.; Zitzelsberger, H.; Carlomagno, F.; Salvatore, G.; Santoro, M. Identification of Polo-like kinase 1 as a potential therapeutic target in anaplastic thyroid carcinoma (2009), Cancer Res., 69, 1916-1923.
[Gilmartin 2009] Gilmartin, A.G.; Bleam, M.R.; Richter, M.C.; Erskine, S.G.; Kruger, R.G.; Madden, L.; Hassler, D.F.; Smith, G.K.; Gontarek, R.R.; Courtney, M.P.; Sutton, D.; Diamond, M.A.; Jackson, J.R.; Laquerre, S.G. Distinct concentration-dependent effects of the polo-like kinase 1-specific inhibitor GSK461364A, including differential effect on apoptosis (2009), Cancer Res., 69, 6969-6977.
[Gleixner 2010] Gleixner, K.V.; Ferenc, V.; Peter, B.; Gruze, A.; Meyer, R.A.; Hadzijusufovic, E.; Cerny-Reiterer, S.; Mayerhofer, M.; Pickl, W.F.; Sillaber, C.; Valent, P. Polo-like kinase 1 (Plk1) as a novel drug target in chronic myeloid leukemia: overriding imatinib resistance with the Plk1 inhibitor BI 2536 (2010), Cancer Res., 70, 1513-1523.
[Chun 2010] Chun, G.; Bae, D.; Nickens, K.; OBrien, T.J.; Patierno, S.R.; Ceryak, S. Polo-like kinase 1 enhances survival and mutagenesis after genotoxic stress in normal cells through cell cycle checkpoint bypass (2010), Carcinogenesis, 31, 785-793.
[Schmit 2009] Schmit, T.L.; Zhong, W.; Nihal, M.; Ahmad, N. Polo-like kinase 1 (Plk1) in non-melanoma skin cancers (2009), Cell Cycle, 8, 2697-2702.
[Keppner 2010] Keppner, S.; Proschak, E.; Kaufmann, M.; Strebhardt, K.; Schneider, G.; Spaenkuch, B. Biological impact of freezing Plk1 in its inactive conformation in cancer cells (2010), Cell Cycle, 9, 761-773.
[Keppner 2009] Keppner, S.; Proschak, E.; Schneider, G.; Spaenkuch, B. Identification and validation of a potent type II inhibitor of inactive polo-like kinase 1 (2009), ChemMedChem, 4, 1806-1809.
[Degenhardt 2010] Degenhardt, Y.; Lampkin, T. Targeting Polo-like kinase in cancer therapy (2010), Clin. Cancer Res., 16, 384-389.
[Li 2010] Li, Z.; Umeyama, T.; Li, Z.; Wang, C.C. Polo-like kinase guides cytokinesis in Trypanosoma brucei through an indirect means (2010), Eukaryot. Cell, 9, 705-716.
[Chopra 2010] Chopra, P.; Sethi, G.; Dastidar, S.G.; Ray, A. Polo-like kinase inhibitors: an emerging opportunity for cancer therapeutics (2010), Expert Opin. Investig. Drugs, 19, 27-43.
[Shi 2010] Shi, W.; Alajez, N.M.; Bastianutto, C.; Hui, A.B.; Mocanu, J.D.; Ito, E.; Busson, P.; Lo, K.W.; Ng, R.; Waldron, J.; OSullivan, B.; Liu, F.F. Significance of Plk1 regulation by miR-100 in human nasopharyngeal cancer (2010), Int. J. Cancer, 126, 2036-2048.
[Long 2010] Long, T.; Cailliau, K.; Beckmann, S.; Browaeys, E.; Trolet, J.; Grevelding, C.G.; Dissous, C. Schistosoma mansoni Polo-like kinase 1: A mitotic kinase with key functions in parasite reproduction (2010), Int. J. Parasitol., 40, 1075-1086.
[Vitour 2009] Vitour, D.; Dabo, S.; Ahmadi Pour, M.; Vilasco, M.; Vidalain, P.O.; Jacob, Y.; Mezel-Lemoine, M.; Paz, S.; Arguello, M.; Lin, R.; Tangy, F.; Hiscott, J.; Meurs, E.F. Polo-like kinase 1 (PLK1) regulates interferon (IFN) induction by MAVS (2009), J. Biol. Chem., 284, 21797-21809.
[Draghetti 2009] Draghetti, C.; Salvat, C.; Zanoguera, F.; Curchod, M.L.; Vignaud, C.; Peixoto, H.; Di Cara, A.; Fischer, D.; Dhanabal, M.; Andreas, G.; Abderrahim, H.; Rommel, C.; Camps, M. Functional whole-genome analysis identifies polo-like kinase 2 and poliovirus receptor as essential for neuronal differentiation upstream of the negative regulator alphaB-crystallin (2009), J. Biol. Chem., 284, 32053-32065.
[Beria 2010] Beria, I.; Ballinari, D.; Bertrand, J.A.; Borghi, D.; Bossi, R.T.; Brasca, M.G.; Cappella, P.; Caruso, M.; Ceccarelli, W.; Ciavolella, A.; Cristiani, C.; Croci, V.; De Ponti, A.; Fachin, G.; Ferguson, R.D.; Lansen, J.; Moll, J.K.; Pesenti, E.; Posteri, H.; Perego, R.; Rocchetti, M.; Storici, P.; Volpi, D. Identification of 4,5-dihydro-1H-pyrazolo[4,3-h]quinazoline derivatives as a new class of orally and selective Polo-like kinase 1 inhibitors (2010), J. Med. Chem., 53, 3532-3551.
[Wang 2009] Wang, W.S.; Lee, M.S.; Tseng, C.E.; Liao, I.H.; Huang, S.P.; Lin, R.I.; Li, C. Interaction between human papillomavirus type 5 E2 and polo-like kinase 1 (2009), J. Med. Virol., 81, 536-544.
[Liang 2009] Liang, F.; Jin, F.; Liu, H.; Wang, Y. The molecular function of the yeast polo-like kinase Cdc5 in Cdc14 release during early anaphase (2009), Mol. Biol. Cell, 20, 3671-3679.
[Sillibourne 2010] Sillibourne, J.E.; Tack, F.; Vloemans, N.; Boeckx, A.; Thambirajah, S.; Bonnet, P.; Ramaekers, F.C.; Bornens, M.; Grand-Perret, T. Autophosphorylation of polo-like kinase 4 and its role in centriole duplication (2010), Mol. Biol. Cell, 21, 547-561.
[Kishi 2009] Kishi, K.; van Vugt, M.A.; Okamoto, K.; Hayashi, Y.; Yaffe, M.B. Functional dynamics of Polo-like kinase 1 at the centrosome (2009), Mol. Cell. Biol., 29, 3134-3150.
[Archambault 2009] Archambault, V.; Glover, D. Polo-like kinases: Conservation and divergence in their functions and regulation (2009), Nat. Rev. Mol. Cell Biol., 10, 265-275.
[Andrysik 2010] Andrysik, Z.; Bernstein, W.Z.; Deng, L.; Myer, D.L.; Li, Y.Q.; Tischfield, J.A.; Stambrook, P.J.; Bahassi, E.M. The novel mouse Polo-like kinase 5 responds to DNA damage and localizes in the nucleolus (2010), Nucleic Acids Res., 38, 2931-2943.
[Schmit 2010] Schmit, T.L.; Ledesma, M.C.; Ahmad, N. Modulating polo-like kinase 1 as a means for cancer chemoprevention (2010), Pharm. Res., 27, 989-998.
[Vidanes 2010] Vidanes, G.M.; Sweeney, F.D.; Galicia, S.; Cheung, S.; Doyle, J.P.; Durocher, D.; Toczyski, D.P. CDC5 inhibits the hyperphosphorylation of the checkpoint kinase Rad53, leading to checkpoint adaptation (2010), PLoS Biol., 8, e1000286.
[Sun 2009] Sun, D.; Luthra, P.; Li, Z.; He, B. PLK1 down-regulates parainfluenza virus 5 gene expression (2009), PLoS Pathog., 5, e1000525.
[Park 2009] Park, J.E.; Li, L.; Park, J.; Knecht, R.; Strebhardt, K.; Yuspa, S.H.; Lee, K.S. Direct quantification of polo-like kinase 1 activity in cells and tissues using a highly sensitive and specific ELISA assay (2009), Proc. Natl. Acad. Sci. USA, 106, 1725-1730.
[Holland 2010] Holland, A.J.; Lan, W.; Niessen, S.; Hoover, H.; Cleveland, D.W. Polo-like kinase 4 kinase activity limits centrosome overduplication by autoregulating its own stability (2010), J. Cell Biol., 188, 191-198.
[Holland 2012] Holland, A.J.; Fachinetti, D.; Da Cruz, S.; Zhu, Q.; Vitre, B.; Lince-Faria, M.; Chen, D.; Parish, N.; Verma, I.M.; Bettencourt-Dias, M.; Cleveland, D.W. Polo-like kinase 4 controls centriole duplication but does not directly regulate cytokinesis (2012), Mol. Biol. Cell, 23, 1838-1845.
[Johmura 2011] Johmura, Y.; Soung, N.K.; Park, J.E.; Yu, L.R.; Zhou, M.; Bang, J.K.; Kim, B.Y.; Veenstra, T.D.; Erikson, R.L.; Lee, K.S. Regulation of microtubule-based microtubule nucleation by mammalian polo-like kinase 1 (2011), Proc. Natl. Acad. Sci. USA, 108, 11446-11451.
[Chen 2015] Chen, D.X.; Huang, J.; Liu, M.; Xu, Y.G.; Jiang, C. Design, synthesis, and evaluation of non-ATP-competitive small-molecule polo-like kinase 1 (Plk1) inhibitors (2015), Arch. Pharm., 348, 2-9.
[O'Connor 2015] O'Connor, A.; Maffini, S.; Rainey, M.D.; Kaczmarczyk, A.; Gaboriau, D.; Musacchio, A.; Santocanale, C. Requirement for PLK1 kinase activity in the maintenance of a robust spindle assembly checkpoint (2015), Biol. Open, 5, 11-19.
[Liu 2015] Liu, M.; Huang, J.; Chen, D.X.; Jiang, C. Identification of indole-3-carboxylic acids as non-ATP-competitive Polo-like kinase 1 (Plk1) inhibitors (2015), Bioorg. Med. Chem. Lett., 25, 431-434.
[Benada 2015] Benada, J.; Burdova, K.; Lidak, T.; von Morgen, P.; Macurek, L. Polo-like kinase 1 inhibits DNA damage response during mitosis (2015), Cell Cycle, 14, 219-231.
[Rawal 2016] Rawal, C.C.; Riccardo, S.; Pesenti, C.; Ferrari, M.; Marini, F.; Pellicioli, A. Reduced kinase activity of polo kinase Cdc5 affects chromosome stability and DNA damage response in S. cerevisiae (2016), Cell Cycle, 15, 2906-2919.
[Berg 2016] Berg, A.; Berg, T. Inhibitors of the polo-Box domain of polo-like kinase 1 (2016), ChemBioChem, 17, 650-656.
[Huang 2015] Huang, Y.; Sun, L.; Liu, N.; Wei, Q.; Jiang, L.; Tong, X.; Ye, X. Polo-like kinase 1 (Plk1) up-regulates telomerase activity by affecting human telomerase reverse transcriptase (hTERT) stability (2015), J. Biol. Chem., 290, 18865-18873.
[Park 2015] Park, C.H.; Park, J.E.; Kim, T.S.; Kang, Y.H.; Soung, N.K.; Zhou, M.; Kim, N.H.; Bang, J.K.; Lee, K.S. Mammalian polo-like kinase 1 (Plk1) promotes proper chromosome segregation by phosphorylating and delocalizing the PBIP1-CENP-Q complex from kinetochores (2015), J. Biol. Chem., 290, 8569-8581.
[Xiao 2016] Xiao, D.; Yue, M.; Su, H.; Ren, P.; Jiang, J.; Li, F.; Hu, Y.; Du, H.; Liu, H.; Qing, G. Polo-like kinase-1 regulates Myc stabilization and activates a feedforward circuit promoting tumor cell survival (2016), Mol. Cell, 64, 493-506.
[Lera 2016] Lera, R.F.; Potts, G.K.; Suzuki, A.; Johnson, J.M.; Salmon, E.D.; Coon, J.J.; Burkard, M.E. Decoding Polo-like kinase 1 signaling along the kinetochore-centromere axis (2016), Nat. Chem. Biol., 12, 411-418.
[Ritter 2016] Ritter, A.; Friemel, A.; Kreis, N.N.; Louwen, F.; Yuan, J. Impact of Polo-like kinase 1 inhibitors on human adipose tissue-derived mesenchymal stem cells (2016), Oncotarget, 6, 6641-6655.
[Carmena 2014] Carmena, M.; Lombardia, M.O.; Ogawa, H.; Earnshaw, W.C. Polo kinase regulates the localization and activity of the chromosomal passenger complex in meiosis and mitosis in Drosophila melanogaster (2014), Open Biology, 4, 140162.
[Klebba 2015] Klebba, J.E.; Buster, D.W.; McLamarrah, T.A.; Rusan, N.M.; Rogers, G.C. Autoinhibition and relief mechanism for polo-like kinase 4 (2015), Proc. Natl. Acad. Sci. USA, 112, E657-E666.
[Boese 2018] Boese, C.J.; Nye, J.; Buster, D.W.; McLamarrah, T.A.; Byrnes, A.E.; Slep, K.C.; Rusan, N.M.; Rogers, G.C. Asterless is a polo-like kinase 4 substrate that both activates and inhibits kinase activity depending on its phosphorylation state (2018), Mol. Biol. Cell, 29, 2874-2886 .
[Long 2016] Long, T.; Neitz, R.J.; Beasley, R.; Kalyanaraman, C.; Suzuki, B.M.; Jacobson, M.P.; Dissous, C.; McKerrow, J.H.; Drewry, D.H.; Zuercher, W.J.; Singh, R.; Caffrey, C.R. Structure-bioactivity relationship for benzimidazole thiophene inhibitors of polo-like kinase 1 (PLK1), a potential drug target in Schistosoma mansoni (2016), PLoS Negl. Trop. Dis., 10, e0004356 .